S1PR3: pathway-derived functional interactions
Reactome functional interaction network. Organism: Homo sapiens.

S1PR3 acts on [activation] AKT1, CXCR4, HBEGF, MAPK1, MAPK3, RAC1, RHOA, SRC.
S1PR3 is functionally linked, without direction, to [same complex, shared input] GNA11, GNA12, GNA13, GNA14, GNA15, GNAI1, GNAI2, GNAI3, GNAO1, GNAQ, GNAT3, GNAZ, GNB1, GNG2.
S1PR3 is functionally linked, without direction, to [same reaction] ESR1, FLT1, IGF1R, PDGFB, PDGFRB, SHC1, VEGFA.
S1PR3 is inhibited by (-) [inhibition] GPSM1, GPSM3.